Pathway figure: Updates on Psoriasis and Cutaneous Oncology
Paper: Updates on Psoriasis and Cutaneous Oncology. Neal Bhatia, et al. J Clin Aesthet Dermatol. 2014 Jul;7(7 Suppl SC2S5-S22):S5-S22. PMC4204446, F9a
Automatic matches of the figure's words to Homo sapiens gene names (unchecked): PTCH1, SUFU, SMO, SMOX, INTU

Caption: Inactivating mutations of PTCH prevent inhibition of SMO leading to constitutive activation of the hedgehog signaling pathway. This leads to tumor proliferation and survival.
